Immune Oncology Model (SBML model, repository popellab/SPQSP_PDAC) (part 3 of 5)

146. Reaction_146: PDL1_CD80 [syn_CD8_C1] + CTLA4 [syn_CD8_C1] <=> PDL1_CD80_CTLA4 [syn_CD8_C1]
   rate = (2 * mw66f78aaf_a304_463d_b9de_bf94c08b73ae * mw0f2b5636_a526_43f5_ac65_6e5e6cad92db * mw11a18877_08b6_4fb2_823c_eb49cf7e5595 - mw1d623be4_d659_4986_8d9e_5e284fa9205d * mwcf7036b3_dc4d_4c55_89b8_7d555c7dbeb1) * mwbcc97a1f_246e_4ca0_825c_73f0fc94e9f3
   binding and unbinding of PDL1-CD80 and CTLA4 in synapse
147. Reaction_147: TPDL1 [syn_CD8_C1] <=> TPDL1_aPDL1 [syn_CD8_C1]
   rate = (2 * mwd3b24591_fd3a_4127_8192_20f7f9f4eb8d * mw65980ed5_c4b6_4ae4_9508_a954a4631c64 * mw25d5ea2f_5018_4db2_b23f_0fa14096423b / mw3e878c30_9ecd_444c_aad8_25ef6e02ff9c - mw6150b9d2_8a23_4504_ae4a_6ee39493a64c * mw1470e374_a116_4cbd_a3ba_4a4924b8f3c8) * mwbcc97a1f_246e_4ca0_825c_73f0fc94e9f3
   binding and unbinding of PDL1 to aPDL1 on C1 surface in synapse
148. Reaction_148: TPDL1_aPDL1 [syn_CD8_C1] + TPDL1 [syn_CD8_C1] <=> TPDL1_aPDL1_TPDL1 [syn_CD8_C1]
   rate = (mw07184e39_405f_4bf2_b781_daf15ba12dcc * mwd3b24591_fd3a_4127_8192_20f7f9f4eb8d * mw65980ed5_c4b6_4ae4_9508_a954a4631c64 * mw1470e374_a116_4cbd_a3ba_4a4924b8f3c8 - 2 * mw6150b9d2_8a23_4504_ae4a_6ee39493a64c * mw0879dc16_ed29_4851_aa02_95954b89add7) * mwbcc97a1f_246e_4ca0_825c_73f0fc94e9f3
   binding and unbinding of PDL1 to PDL1-aPDL1 on C1 surface in synapse
149. Reaction_149: (nothing) => PDL1 [syn_CD8_APC]
   rate = mw98d86c8f_d4b7_475e_ba9e_6e6e7d3efa89 * mw9e9e7196_55ee_4ced_8167_c8c816cb8a7d / (mw9e9e7196_55ee_4ced_8167_c8c816cb8a7d + mw505b0f0f_465c_4792_94e6_e1731581866e) * (1 - mwbf9a4532_dbb4_48da_9bd7_0d4f55411c54 / (mwa9442f61_0d2c_4184_9c0d_5d654c7a2582 * mw2511c220_5b44_4c85_8446_60363da667cd / mw5fd4b479_f11d_4625_b333_88c65590c37f))
   Translocation of PDL1 between cell surface and cytoplasm
150. Reaction_150: (nothing) => PDL2 [syn_CD8_APC]
   rate = mw98d86c8f_d4b7_475e_ba9e_6e6e7d3efa89 * mwe6982769_54be_4e77_888b_18e27c41224f * mw9e9e7196_55ee_4ced_8167_c8c816cb8a7d / (mw9e9e7196_55ee_4ced_8167_c8c816cb8a7d + mw505b0f0f_465c_4792_94e6_e1731581866e) * (1 - mw0762f815_7132_4935_9f42_46d1e05ae150 / (mwa9442f61_0d2c_4184_9c0d_5d654c7a2582 * mw2511c220_5b44_4c85_8446_60363da667cd / mw5fd4b479_f11d_4625_b333_88c65590c37f * mwe6982769_54be_4e77_888b_18e27c41224f))
   Translocation of PDL2 between cell surface and cytoplasm
151. Reaction_151: (nothing) => PDL1 [syn_CD8_APC]
   rate = mw6998a124_a7f5_471b_9773_b7d2b567cfee * (mwa9442f61_0d2c_4184_9c0d_5d654c7a2582 / mw5fd4b479_f11d_4625_b333_88c65590c37f - mwbf9a4532_dbb4_48da_9bd7_0d4f55411c54) * mw96cf993d_fcfe_4cf3_9769_f3abf27800a6
   Translocation of PDL1 between cell surface and cytoplasm
152. Reaction_152: (nothing) => PDL2 [syn_CD8_APC]
   rate = mw6998a124_a7f5_471b_9773_b7d2b567cfee * (mwa9442f61_0d2c_4184_9c0d_5d654c7a2582 / mw5fd4b479_f11d_4625_b333_88c65590c37f * mwe6982769_54be_4e77_888b_18e27c41224f - mw0762f815_7132_4935_9f42_46d1e05ae150) * mw96cf993d_fcfe_4cf3_9769_f3abf27800a6
   Translocation of PDL2 between cell surface and cytoplasm
153. Reaction_153: PD1 [syn_CD8_APC] + PDL1 [syn_CD8_APC] <=> PD1_PDL1 [syn_CD8_APC]
   rate = (mw06fafc83_6a59_40b6_b7e1_7c504eb9b0fa * mw32bebd0e_6f05_4d70_b847_d7c7a19ce970 * mwb519daae_b4ca_4a41_81a1_c5848f124209 - mwfd2df7c5_2933_436b_9d17_0ca798f9db3b * mw37c0f1b9_3e07_4bf7_b033_9b19c9d178aa) * mw96cf993d_fcfe_4cf3_9769_f3abf27800a6
   binding and unbinding of PD1 PDL1 in synapse
154. Reaction_154: PD1 [syn_CD8_APC] + PDL2 [syn_CD8_APC] <=> PD1_PDL2 [syn_CD8_APC]
   rate = (mw5360fbcc_ff7f_40b9_96fc_570e1a3fc71b * mw32bebd0e_6f05_4d70_b847_d7c7a19ce970 * mw6a61878a_2ccf_4887_8e3c_c9a0e3c56a7b - mw1cc04b50_1ba0_424c_9f96_c495fe725f71 * mw2c06b459_fbd9_42e8_92a9_fb10a06c1f01) * mw96cf993d_fcfe_4cf3_9769_f3abf27800a6
   binding and unbinding of PD1 PDL2 in synapse
155. Reaction_155: PD1 [syn_CD8_APC] <=> PD1_aPD1 [syn_CD8_APC]
   rate = (2 * mw2fd92011_08f9_4cc7_9753_78bcbd6bca4d * mw32bebd0e_6f05_4d70_b847_d7c7a19ce970 * mw8a2786b4_b280_4031_b0ab_f3a00bc3e540 / mw60f000cc_08e0_4784_9c16_88c34014d4e7 - mw0763e015_9c45_42a3_a061_050a3ea0c41b * mw192f800e_5e86_4b5a_a781_a2574cf0c87d) * mw96cf993d_fcfe_4cf3_9769_f3abf27800a6
   binding and unbinding of PD1 to aPD1 on CD8 surface in synapse
156. Reaction_156: PD1_aPD1 [syn_CD8_APC] + PD1 [syn_CD8_APC] <=> PD1_aPD1_PD1 [syn_CD8_APC]
   rate = (mw958b1880_0e30_4270_a7bb_3e97a11b54ee * mw2fd92011_08f9_4cc7_9753_78bcbd6bca4d * mw32bebd0e_6f05_4d70_b847_d7c7a19ce970 * mw192f800e_5e86_4b5a_a781_a2574cf0c87d - 2 * mw0763e015_9c45_42a3_a061_050a3ea0c41b * mw57776cc6_a2e3_40eb_b6ab_cea0f57ca259) * mw96cf993d_fcfe_4cf3_9769_f3abf27800a6
   binding and unbinding of PD1 to PD1-aPD1 on CD8 surface in synapse
157. Reaction_157: PDL1 [syn_CD8_APC] <=> PDL1_aPDL1 [syn_CD8_APC]
   rate = (2 * mwd3b24591_fd3a_4127_8192_20f7f9f4eb8d * mwb519daae_b4ca_4a41_81a1_c5848f124209 * mw256ef4dc_dc5f_4a0b_9497_be50a7b92f39 / mwa46e59a1_82f0_4f5e_b432_a8514e7e1681 - mw6150b9d2_8a23_4504_ae4a_6ee39493a64c * mw909c72df_3fc9_4fa4_a490_46e77becbd45) * mw96cf993d_fcfe_4cf3_9769_f3abf27800a6
   binding and unbinding of PDL1 to aPDL1 on APC surface in synapse
158. Reaction_158: PDL1_aPDL1 [syn_CD8_APC] + PDL1 [syn_CD8_APC] <=> PDL1_aPDL1_PDL1 [syn_CD8_APC]
   rate = (mw07184e39_405f_4bf2_b781_daf15ba12dcc * mwd3b24591_fd3a_4127_8192_20f7f9f4eb8d * mwb519daae_b4ca_4a41_81a1_c5848f124209 * mw909c72df_3fc9_4fa4_a490_46e77becbd45 - 2 * mw6150b9d2_8a23_4504_ae4a_6ee39493a64c * mw8161a039_0d54_4afd_81be_3b8a04991b63) * mw96cf993d_fcfe_4cf3_9769_f3abf27800a6
   binding and unbinding of PDL1 to PDL1-aPDL1 on APC surface in synapse
159. Reaction_159: CD28 [syn_CD8_APC] + CD80 [syn_CD8_APC] <=> CD28_CD80 [syn_CD8_APC]
   rate = (2 * mw4eb8fc90_4fd5_4f0a_b4d2_bba59e18689f * mwfcab1f4a_095f_4405_a770_0abafb660d55 * mwee2646d9_6909_47c6_927f_86dfa65f7dfe - mw13411da0_dac2_47dd_b381_19ba231872d7 * mwd5b5bcad_f801_4e57_a528_4875e5ac0b76) * mw96cf993d_fcfe_4cf3_9769_f3abf27800a6
   binding and unbinding of CD28 and CD80 in synapse
160. Reaction_160: CD28_CD80 [syn_CD8_APC] + CD28 [syn_CD8_APC] <=> CD28_CD80_CD28 [syn_CD8_APC]
   rate = (mw4eb8fc90_4fd5_4f0a_b4d2_bba59e18689f * mwfcab1f4a_095f_4405_a770_0abafb660d55 * mwd5b5bcad_f801_4e57_a528_4875e5ac0b76 - 2 * mw13411da0_dac2_47dd_b381_19ba231872d7 * mw1ebaa61e_5fc7_415e_8313_4b6777f83f48) * mw96cf993d_fcfe_4cf3_9769_f3abf27800a6
   binding and unbinding of CD28-CD80 and CD28 in synapse
161. Reaction_161: CD28 [syn_CD8_APC] + CD86 [syn_CD8_APC] <=> CD28_CD86 [syn_CD8_APC]
   rate = (mwfaed64ae_8033_4807_9d43_7b4deae1c855 * mwfcab1f4a_095f_4405_a770_0abafb660d55 * mw4af0972f_ec4a_4f66_849d_e65c2d92f830 - mw9f105ec2_ee4f_4087_9d3f_f3d3bd0b0ec6 * mwa4f13586_3807_4dcf_8225_167e35a292f3) * mw96cf993d_fcfe_4cf3_9769_f3abf27800a6
   binding and unbinding of CD28 and CD86 in synapse
162. Reaction_162: CTLA4 [syn_CD8_APC] + CD80 [syn_CD8_APC] <=> CD80_CTLA4 [syn_CD8_APC]
   rate = (4 * mw66f78aaf_a304_463d_b9de_bf94c08b73ae * mwf94f8291_07a0_401d_8501_b024f33d3c56 * mwee2646d9_6909_47c6_927f_86dfa65f7dfe - mw1d623be4_d659_4986_8d9e_5e284fa9205d * mw4c32b92f_2a39_4e69_b6c8_802475bee065) * mw96cf993d_fcfe_4cf3_9769_f3abf27800a6
   binding and unbinding of CTLA4 and CD80 in synapse
163. Reaction_163: CTLA4 [syn_CD8_APC] + CD80_CTLA4 [syn_CD8_APC] <=> CTLA4_CD80_CTLA4 [syn_CD8_APC]
   rate = (2 * mw66f78aaf_a304_463d_b9de_bf94c08b73ae * mwf94f8291_07a0_401d_8501_b024f33d3c56 * mw4c32b92f_2a39_4e69_b6c8_802475bee065 - 2 * mw1d623be4_d659_4986_8d9e_5e284fa9205d * mw12934126_0800_49c0_a6c3_012a0d6ad670) * mw96cf993d_fcfe_4cf3_9769_f3abf27800a6
   binding and unbinding of CTLA4 and CD80-CTLA4 in synapse
164. Reaction_164: CD80 [syn_CD8_APC] + CTLA4_CD80_CTLA4 [syn_CD8_APC] <=> CD80_CTLA4_CD80_CTLA4 [syn_CD8_APC]
   rate = (4 * mw66f78aaf_a304_463d_b9de_bf94c08b73ae * mwee2646d9_6909_47c6_927f_86dfa65f7dfe * mw12934126_0800_49c0_a6c3_012a0d6ad670 - mw1d623be4_d659_4986_8d9e_5e284fa9205d * mw07cfc423_1e7d_4b55_8a98_d6afa63b7317) * mw96cf993d_fcfe_4cf3_9769_f3abf27800a6
   binding and unbinding of CD80 and CTLA4-CD80-CTLA4 in synapse
165. Reaction_165: CD80_CTLA4 [syn_CD8_APC] + CD80 [syn_CD8_APC] <=> CD80_CTLA4_CD80 [syn_CD8_APC]
   rate = (2 * mw66f78aaf_a304_463d_b9de_bf94c08b73ae * mw4c32b92f_2a39_4e69_b6c8_802475bee065 * mwee2646d9_6909_47c6_927f_86dfa65f7dfe - 2 * mw1d623be4_d659_4986_8d9e_5e284fa9205d * mw46e39a6f_9ba4_4c28_8886_18416c456c7a) * mw96cf993d_fcfe_4cf3_9769_f3abf27800a6
   binding and unbinding of CD80-CTLA4 and CD80 in synapse
166. Reaction_166: CTLA4 [syn_CD8_APC] + CD80_CTLA4_CD80 [syn_CD8_APC] <=> CD80_CTLA4_CD80_CTLA4 [syn_CD8_APC]
   rate = (4 * mw66f78aaf_a304_463d_b9de_bf94c08b73ae * mwf94f8291_07a0_401d_8501_b024f33d3c56 * mw46e39a6f_9ba4_4c28_8886_18416c456c7a - mw1d623be4_d659_4986_8d9e_5e284fa9205d * mw07cfc423_1e7d_4b55_8a98_d6afa63b7317) * mw96cf993d_fcfe_4cf3_9769_f3abf27800a6
   binding and unbinding of CTLA4 and CD80-CTLA4-CD80 in synapse
167. Reaction_167: CTLA4 [syn_CD8_APC] + CD86 [syn_CD8_APC] <=> CD86_CTLA4 [syn_CD8_APC]
   rate = (2 * mwafc5740a_cdf3_4106_8df9_22d0d242f52b * mwf94f8291_07a0_401d_8501_b024f33d3c56 * mw4af0972f_ec4a_4f66_849d_e65c2d92f830 - mw5df6b611_64ab_4996_99b6_1c055e35f0a6 * mweb2825de_c048_4b4a_ada8_78ebbe65b0b6) * mw96cf993d_fcfe_4cf3_9769_f3abf27800a6
   binding and unbinding of CTLA4 and CD86 in synapse
168. Reaction_168: CD86_CTLA4 [syn_CD8_APC] + CD86 [syn_CD8_APC] <=> CD86_CTLA4_CD86 [syn_CD8_APC]
   rate = (mwafc5740a_cdf3_4106_8df9_22d0d242f52b * mweb2825de_c048_4b4a_ada8_78ebbe65b0b6 * mw4af0972f_ec4a_4f66_849d_e65c2d92f830 - 2 * mw5df6b611_64ab_4996_99b6_1c055e35f0a6 * mwee75a2ff_c773_4464_bb26_140fe49a10d0) * mw96cf993d_fcfe_4cf3_9769_f3abf27800a6
   binding and unbinding of CD86-CTLA4 and CD86 in synapse
169. Reaction_169: CTLA4 [syn_CD8_APC] <=> CTLA4_aCTLA4 [syn_CD8_APC]
   rate = (4 * mwd2fd5d33_eef9_4436_b7c4_d89854d02d63 * mwf94f8291_07a0_401d_8501_b024f33d3c56 * mw3e8f5784_f979_40ac_b89b_c2b37c02ff08 / mw9c17f4e1_b358_43ef_917d_476b186087f2 - mw5f2ce9ff_4a48_4be2_830f_66dd8a7396a9 * mw0e6f7ee0_7b21_4c8c_bfd6_2161932109f9) * mw96cf993d_fcfe_4cf3_9769_f3abf27800a6
   binding and unbinding of CTLA4 to aCTLA4 on CD8 surface in synapse
170. Reaction_170: CTLA4_aCTLA4 [syn_CD8_APC] + CTLA4 [syn_CD8_APC] <=> CTLA4_aCTLA4_CTLA4 [syn_CD8_APC]
   rate = (2 * mwbd5f6f7a_c13c_43c7_9cc2_b34e503acc07 * mwd2fd5d33_eef9_4436_b7c4_d89854d02d63 * mwf94f8291_07a0_401d_8501_b024f33d3c56 * mw0e6f7ee0_7b21_4c8c_bfd6_2161932109f9 - 2 * mw5f2ce9ff_4a48_4be2_830f_66dd8a7396a9 * mw35f74ae1_1ff1_4876_9214_26237b6cb244) * mw96cf993d_fcfe_4cf3_9769_f3abf27800a6
   binding and unbinding of CTLA4 to aCTLA4 on CD8 surface in synapse
171. Reaction_171: CD80m [syn_CD8_APC] + CD80m [syn_CD8_APC] <=> CD80 [syn_CD8_APC]
   rate = (mwc9e9d436_e4af_4420_93b2_aaf43f7b68e3 * mw0f36a417_f484_4767_8ab8_aee2cbb08852 * mw0f36a417_f484_4767_8ab8_aee2cbb08852 - mw0225147c_f796_4701_97f3_bd4f4e8bdb4e * mwee2646d9_6909_47c6_927f_86dfa65f7dfe) * mw96cf993d_fcfe_4cf3_9769_f3abf27800a6
   self-association and dissociation of CD80 monomers in synapse
172. Reaction_172: CD80m [syn_CD8_APC] + PDL1 [syn_CD8_APC] <=> PDL1_CD80 [syn_CD8_APC]
   rate = (mwe0829d6f_80b7_4b70_a855_e978089210a8 * mw0f36a417_f484_4767_8ab8_aee2cbb08852 * mwb519daae_b4ca_4a41_81a1_c5848f124209 - mw8282c5ab_c950_4860_bf7c_4c8e26364afc * mwb5bb9e67_f246_4078_8cfa_588d600f5fa5) * mw96cf993d_fcfe_4cf3_9769_f3abf27800a6
   binding and unbinding of CD80 and PDL1 in synapse
173. Reaction_173: PDL1_CD80 [syn_CD8_APC] + CD28 [syn_CD8_APC] <=> PDL1_CD80_CD28 [syn_CD8_APC]
   rate = (mw4eb8fc90_4fd5_4f0a_b4d2_bba59e18689f * mwb5bb9e67_f246_4078_8cfa_588d600f5fa5 * mwfcab1f4a_095f_4405_a770_0abafb660d55 - mw13411da0_dac2_47dd_b381_19ba231872d7 * mw10c1c2a9_9b57_4076_972f_c0b1b3624f68) * mw96cf993d_fcfe_4cf3_9769_f3abf27800a6
   binding and unbinding of PDL1-CD80 and CD28 in synapse
174. Reaction_174: PDL1_CD80 [syn_CD8_APC] + CTLA4 [syn_CD8_APC] <=> PDL1_CD80_CTLA4 [syn_CD8_APC]
   rate = (2 * mw66f78aaf_a304_463d_b9de_bf94c08b73ae * mwb5bb9e67_f246_4078_8cfa_588d600f5fa5 * mwf94f8291_07a0_401d_8501_b024f33d3c56 - mw1d623be4_d659_4986_8d9e_5e284fa9205d * mw765e376f_7f06_4d13_916f_f5a7c8932fdc) * mw96cf993d_fcfe_4cf3_9769_f3abf27800a6
   binding and unbinding of PDL1-CD80 and CTLA4 in synapse
175. Reaction_175: TPDL1 [syn_CD8_APC] <=> TPDL1_aPDL1 [syn_CD8_APC]
   rate = (2 * mwd3b24591_fd3a_4127_8192_20f7f9f4eb8d * mwcc265430_9207_4128_8c60_b714eb73e5a2 * mw256ef4dc_dc5f_4a0b_9497_be50a7b92f39 / mwa46e59a1_82f0_4f5e_b432_a8514e7e1681 - mw6150b9d2_8a23_4504_ae4a_6ee39493a64c * mwbd17af01_28aa_45de_8c96_97c235a662d4) * mw96cf993d_fcfe_4cf3_9769_f3abf27800a6
   binding and unbinding of PDL1 to aPDL1 on APC surface in synapse
176. Reaction_176: TPDL1_aPDL1 [syn_CD8_APC] + TPDL1 [syn_CD8_APC] <=> TPDL1_aPDL1_TPDL1 [syn_CD8_APC]
   rate = (mw07184e39_405f_4bf2_b781_daf15ba12dcc * mwd3b24591_fd3a_4127_8192_20f7f9f4eb8d * mwcc265430_9207_4128_8c60_b714eb73e5a2 * mwbd17af01_28aa_45de_8c96_97c235a662d4 - 2 * mw6150b9d2_8a23_4504_ae4a_6ee39493a64c * mw783e7791_dc4e_4b3e_8ec3_af1edc2c4e62) * mw96cf993d_fcfe_4cf3_9769_f3abf27800a6
   binding and unbinding of PDL1 to PDL1-aPDL1 on APC surface in synapse
177. Reaction_177: nCD4 [V_LN] => (nothing)
   rate = mwc2ac5f1d_f4c2_4c17_bd52_e40b16d1f562 * mwacf9890b_62e6_43d5_8a84_969db2f419ce * mwfd237724_b4c1_4acc_904d_f20eee3a1dfe * mw83f0ecdc_15bc_47a3_a96e_7d08eede55b6
   Naive CD4 activation to Th (antigen-dependent)
178. Reaction_178: (nothing) => aTh
   rate = mwc2ac5f1d_f4c2_4c17_bd52_e40b16d1f562 * mwacf9890b_62e6_43d5_8a84_969db2f419ce * mwfd237724_b4c1_4acc_904d_f20eee3a1dfe * mw83f0ecdc_15bc_47a3_a96e_7d08eede55b6 * mw38f8dbcd_4391_43f3_9d1d_abbd112e6f7a
   Naive CD4 activation to Th (antigen-dependent, clonal expansion)
179. Reaction_179: aTh => (nothing)
   rate = mw5b4b1aa9_ac7f_4eb3_8d7c_43db9aed8c0c / mw1cb186fd_4dbd_446e_8ed7_d29cd316c452 * mwc19782ad_3cd4_4bc0_9c38_7fe4a1b00b0e
   aTh cell proliferation
180. Reaction_180: (nothing) => Th [V_LN]
   rate = mw5b4b1aa9_ac7f_4eb3_8d7c_43db9aed8c0c / mw1cb186fd_4dbd_446e_8ed7_d29cd316c452 * 2^mw1cb186fd_4dbd_446e_8ed7_d29cd316c452 * mwc19782ad_3cd4_4bc0_9c38_7fe4a1b00b0e
   aTh cell proliferation
181. Reaction_181: Th [V_T] => Treg [V_T]
   rate = mwad69fe64_78ca_4568_890d_458ae7d9efc0 * mw875042ce_9ade_47b3_b686_98a0fe176ace * mw51b2e542_d6f4_4255_aa40_bd63e6137cf7 * mw9f4978fb_4935_4469_a6a2_03b715feb891
   Differentiation between Treg and Th Cells
182. Reaction_182: Th [V_C] => (nothing)
   rate = mwf18f8c29_a760_4177_ae18_248ea9bef6b4 * mwab543d11_9127_4416_b543_e1518fe64dc4
   T cell death in the central compartment
183. Reaction_183: Th [V_P] => (nothing)
   rate = mwf18f8c29_a760_4177_ae18_248ea9bef6b4 * mw2c92ab9c_4b7e_4b6b_9407_edcc0c556c5a
   T cell death in the peripheral compartment
184. Reaction_184: Th [V_LN] => (nothing)
   rate = mwf18f8c29_a760_4177_ae18_248ea9bef6b4 * mwb82818c0_7f78_47fd_9d51_4725350fd24e
   T cell death in the lymph node compartment
185. Reaction_185: Th [V_T] => (nothing)
   rate = mwf18f8c29_a760_4177_ae18_248ea9bef6b4 * mw875042ce_9ade_47b3_b686_98a0fe176ace
   Th cell death in the tumor compartment (regular turnover, not exhaustion)
186. Reaction_186: Th [V_T] => Th_exh
   rate = mw5279836f_70fd_4db4_b6d7_6476eb35b70f * mw875042ce_9ade_47b3_b686_98a0fe176ace * mwfd92a8b0_f762_4e3b_9a8a_7367e781ebfb / (mwfd92a8b0_f762_4e3b_9a8a_7367e781ebfb + mwd0cd42b9_76e6_4f9e_9407_664f4fc06588 + mwe7f2e53f_c49e_4b2f_b40f_f806f16081e6)
   Baseline Th exhaustion from chronic antigen exposure
187. Reaction_187: Th [V_T] => Th_exh
   rate = mw05a74fa2_1daa_459b_b777_a276073dc778 * mw875042ce_9ade_47b3_b686_98a0fe176ace * mwe20344ee_703d_46c4_97d4_521aff13ea7a
   Th exhaustion driven by TGFβ (cell-specific EC50 via H_TGFb_Th_exh)
188. Reaction_188: Th [V_T] => Th_exh
   rate = mwb3dd83cd_ad8b_4300_8abc_29e2f2b24bdb * mw875042ce_9ade_47b3_b686_98a0fe176ace * mw30c4e374_00ca_488f_a3ec_6a5da6b6cdf4 / (mwfd92a8b0_f762_4e3b_9a8a_7367e781ebfb^2 + mw30c4e374_00ca_488f_a3ec_6a5da6b6cdf4)
   Th clearance upon antigen clearance
189. Reaction_189: Th [V_C] => Th [V_P]
   rate = mw2c495663_9631_40b8_a644_e88bf90e50ee * mwab543d11_9127_4416_b543_e1518fe64dc4
   T cell transport into the peripheral compartment
190. Reaction_190: Th [V_P] => Th [V_C]
   rate = mwda25051c_0136_42bb_8385_7e860e33a8fa * mw2c92ab9c_4b7e_4b6b_9407_edcc0c556c5a
   T cell transport out of the peripheral compartment
191. Reaction_191: Th [V_C] => Th [V_T]
   rate = mw823d725e_37b6_4ff9_8c38_0494a098ca5d * mw95489b1c_3189_4a37_8fd8_00886719783b * mwab543d11_9127_4416_b543_e1518fe64dc4 * mwfd92a8b0_f762_4e3b_9a8a_7367e781ebfb^2 / (mwfd92a8b0_f762_4e3b_9a8a_7367e781ebfb^2 + mw30c4e374_00ca_488f_a3ec_6a5da6b6cdf4) * (1 - mwd23a4dfd_26fa_4e61_9ede_b97f4d61b13d)
   T cell transport into the tumor compartment (reduced by CXCL12-mediated exclusion)
192. Reaction_192: Th [V_LN] => Th [V_C]
   rate = mw037fe258_c128_4e34_8f02_0e9be790280f * mwb82818c0_7f78_47fd_9d51_4725350fd24e
   T cell transport out of the lymph node compartment
193. Reaction_193: (nothing) => Th [V_T]
   rate = mw17f6d388_f238_4b84_8746_6305afe8bdfe * mw875042ce_9ade_47b3_b686_98a0fe176ace * (1 - mw875042ce_9ade_47b3_b686_98a0fe176ace / (mw495b3a5a_5eaf_4a58_b97f_3f83c835211a * mw95489b1c_3189_4a37_8fd8_00886719783b * (1 + mw81865e1c_88d2_4d47_968e_31a903277d07 * mw8fa360cb_210d_4525_82ca_7f9aed54cfe7 / (mw8fa360cb_210d_4525_82ca_7f9aed54cfe7 + mw3195b9b5_cd81_4337_83ff_a647ca843c14)) + mwe7f2e53f_c49e_4b2f_b40f_f806f16081e6))
   Tumor-local Th proliferation with CD8-scaled carrying capacity
194. Reaction_194: (nothing) => IL2
   rate = mw0d7a691a_258c_4e20_8dae_864899f45a90 * mw262d18ee_c3b8_4b0f_aec8_43443d45e043
   IL2 secretion from activated CD8 T cells (clone-specific, TCR-triggered)
195. Reaction_195: (nothing) => IL2
   rate = mw0d7a691a_258c_4e20_8dae_864899f45a90 * mwc19782ad_3cd4_4bc0_9c38_7fe4a1b00b0e
   IL2 secretion from activated Th cells (clone-specific, TCR-triggered)
196. Reaction_196: (nothing) => IFNg
   rate = mwc4d406af_c960_4c56_aec8_b890de0bd6b1 * mw8fa360cb_210d_4525_82ca_7f9aed54cfe7
   IFNg secretion from CD8 T cells in tumor (clone-specific effectors)
197. Reaction_197: (nothing) => IFNg
   rate = mwe9c833c5_8380_4696_b039_9b83c7d6cd2a * mw875042ce_9ade_47b3_b686_98a0fe176ace
   IFNg secretion from Th cells in tumor (clone-specific effectors)
198. Reaction_198: IL2 => (nothing)
   rate = mw0877dbf7_9624_4076_bc4a_b51222e8fac3 * mwf07a05fc_db5f_4446_9c14_d9fd878fd36a * mw00dbe0c7_fe07_447c_ab7e_af73103d4572
   IL2 degradation
199. Reaction_199: IL2 => (nothing)
   rate = mw0209d68e_2e49_490a_b946_870f26d6d4ae * mw3ea159b4_8b93_4637_b251_ac08b0aebb03 * mw69280085_35d2_4fa1_866a_8a064bb74a2c * mwf07a05fc_db5f_4446_9c14_d9fd878fd36a / (mw2bfd1417_2ed9_47cd_a276_e1f00f61af24 + mwf07a05fc_db5f_4446_9c14_d9fd878fd36a)
   IL2 consumption by CD8 T cells
200. Reaction_200: IL2 => (nothing)
   rate = mw5f2b96b4_7b69_4094_9014_1dbf2e61511c * mw3ea159b4_8b93_4637_b251_ac08b0aebb03 * mwcaf1b372_0899_4045_931c_720e7881411a * mwf07a05fc_db5f_4446_9c14_d9fd878fd36a / (mwcf7effec_c3a5_428f_bae3_a3aac9a66416 + mwf07a05fc_db5f_4446_9c14_d9fd878fd36a)
   IL2 consumption by Tregs
201. Reaction_201: IFNg => (nothing)
   rate = mwcb94629e_b8ee_4490_a537_68417fa3cec6 * mw9e9e7196_55ee_4ced_8167_c8c816cb8a7d * mw95489b1c_3189_4a37_8fd8_00886719783b
   IFNg degradation in tumor
202. Reaction_202: (nothing) => TGFb
   rate = mwf9ac15bf_11b3_4bcd_9702_4bef303c4667 * (mwfd8e5687_58c0_4b74_8f4f_6015801aab4d * mwc3a9a302_c856_40d4_9576_e1fd48eb652f - mw192b3dcc_a275_42ef_a52d_17dcfeac2eb8) * mw95489b1c_3189_4a37_8fd8_00886719783b
   Bioactive TGFb baseline production by PDAC cancer cells (scaled by f_active_TGFb).
203. Reaction_203: (nothing) => TGFb
   rate = mwfd8e5687_58c0_4b74_8f4f_6015801aab4d * mw802c03cf_9b6e_4e15_b6e6_5f35bcca3eff * mw9690cbad_a7f4_401f_9a76_724ffea4044c
   Bioactive TGFb secretion by Tregs in tumor (scaled by f_active_TGFb).
204. Reaction_204: (nothing) => CCL2
   rate = mw7d1fa4aa_0878_4186_af37_5b6e69c071a3 * mwfd92a8b0_f762_4e3b_9a8a_7367e781ebfb
   CCL2 secretion by MDSCs and cancer cells
205. Reaction_205: CCL2 => (nothing)
   rate = mw3045f24b_ba31_439f_a3be_a71f9e0ea29e * mwb34548ca_92c5_4dbd_b30a_3f3161bb3bba * mw95489b1c_3189_4a37_8fd8_00886719783b
   CCL2 degradation
206. Reaction_206: (nothing) => MDSC
   rate = mw5f8a5b0b_0ec6_450a_b10b_6b4810197753 * mw95489b1c_3189_4a37_8fd8_00886719783b * mwb34548ca_92c5_4dbd_b30a_3f3161bb3bba / (mwb34548ca_92c5_4dbd_b30a_3f3161bb3bba + mwedf339cd_81aa_43e7_9e47_1510a6b575fe) * (1 + mw1d534885_1412_4e13_a512_0ce7a212c9ba)
   Recruitment of MDSC to tumor (enhanced by IL-6)
207. Reaction_207: MDSC => (nothing)
   rate = mwa27c81dd_a07a_405a_b554_6806ab98299d * mwb99e57be_7559_4c56_add1_dc6977ba9a69
   MDSC death in the tumor compartment
208. Reaction_208: MDSC => (nothing)
   rate = mwb3dd83cd_ad8b_4300_8abc_29e2f2b24bdb * mwb99e57be_7559_4c56_add1_dc6977ba9a69 * mw30c4e374_00ca_488f_a3ec_6a5da6b6cdf4 / (mwfd92a8b0_f762_4e3b_9a8a_7367e781ebfb^2 + mw30c4e374_00ca_488f_a3ec_6a5da6b6cdf4)
   MDSC death upon tumor eradication
209. Reaction_209: NO => (nothing)
   rate = mw9286815f_3248_4061_90c6_9e05b0d40516 * mw47028560_5e71_4a5c_90ae_16fb65ccc4ce * mw95489b1c_3189_4a37_8fd8_00886719783b
   NO degradation
210. Reaction_210: ArgI => (nothing)
   rate = mw1223fc8f_d518_4b9d_a9f6_0175ae2e9ff1 * mwd6d76c86_634d_43db_94d5_21ae3f977577 * mw95489b1c_3189_4a37_8fd8_00886719783b
   ArgI degradation
211. Reaction_211: (nothing) => NO
   rate = mw5b50fe03_2884_4135_a6e4_d450d1e33a0e * mwb99e57be_7559_4c56_add1_dc6977ba9a69
   NO secretion from MDSC
212. Reaction_212: (nothing) => ArgI
   rate = mwd2a205b7_3838_4c13_bad6_44807086d170 * mwb99e57be_7559_4c56_add1_dc6977ba9a69
   ArgI secretion from MDSC
213. Reaction_213: (nothing) => VEGF
   rate = mw437379f6_1ac3_4a11_8dda_03b52569eb7d * mwbc771c6a_481f_4951_a591_357028c215e1
   Secretion of angiogenic factor by macrophage in tumor
214. Reaction_214: (nothing) => Mac_M1
   rate = mw22f32c88_f21f_4cc6_914b_143eeaa124c6 * mw95489b1c_3189_4a37_8fd8_00886719783b * mwb34548ca_92c5_4dbd_b30a_3f3161bb3bba / (mwb34548ca_92c5_4dbd_b30a_3f3161bb3bba + mwedf339cd_81aa_43e7_9e47_1510a6b575fe)
   Recruitment of pro-inflammatory M1 macrophage to tumor
215. Reaction_215: Mac_M1 => (nothing)
   rate = mwb3dd83cd_ad8b_4300_8abc_29e2f2b24bdb * mwad71774f_ec45_4d29_8d2e_ea2a67e23090 * mw30c4e374_00ca_488f_a3ec_6a5da6b6cdf4 / (mwfd92a8b0_f762_4e3b_9a8a_7367e781ebfb^2 + mw30c4e374_00ca_488f_a3ec_6a5da6b6cdf4)
   Macrophage death upon tumor eradication
216. Reaction_216: Mac_M2 => (nothing)
   rate = mwb3dd83cd_ad8b_4300_8abc_29e2f2b24bdb * mwbc771c6a_481f_4951_a591_357028c215e1 * mw30c4e374_00ca_488f_a3ec_6a5da6b6cdf4 / (mwfd92a8b0_f762_4e3b_9a8a_7367e781ebfb^2 + mw30c4e374_00ca_488f_a3ec_6a5da6b6cdf4)
   Macrophage death upon tumor eradication
217. Reaction_217: Mac_M1 => (nothing)
   rate = mwd725f9c4_5fa4_4577_b194_8bfe6022276e * mwad71774f_ec45_4d29_8d2e_ea2a67e23090
   Death of macrophage in tumor
218. Reaction_218: Mac_M2 => (nothing)
   rate = mwd725f9c4_5fa4_4577_b194_8bfe6022276e * mwbc771c6a_481f_4951_a591_357028c215e1
   Death of macrophage in tumor
219. Reaction_219: (nothing) => IL12
   rate = mwe5d83932_5f7e_4b2e_be73_7e47746712da * mw4fd04c38_214d_4751_9391_ac8e22c68801
   Secretion of IL-12 by mature cDC1 in the tumor
220. Reaction_220: (nothing) => IL12
   rate = mwf1ce9a61_1050_4151_82e6_0c4e4a71f8d4 * mwad71774f_ec45_4d29_8d2e_ea2a67e23090
   Secretion of IL-12 by macrophage in tumor
221. Reaction_221: IL12 => (nothing)
   rate = mwf6a831f2_662d_479c_93f2_d7620618daef * mw73ec1bb6_5146_4ca3_9a36_ba9fdb74d26d * mw95489b1c_3189_4a37_8fd8_00886719783b
   Degradation of IL-12 in tumor
222. Reaction_222: (nothing) => TGFb
   rate = mwfd8e5687_58c0_4b74_8f4f_6015801aab4d * mwb6d50375_b7b8_415c_9189_31fa773b1979 * mwbc771c6a_481f_4951_a591_357028c215e1
   Bioactive TGFb secretion by M2 macrophages (scaled by f_active_TGFb).
223. Reaction_223: (nothing) => IL10
   rate = mw6d96a596_96a1_44f1_a5bc_fc4f60ec58e0 * mwbc771c6a_481f_4951_a591_357028c215e1
   Secretion of IL-10 by macrophage in tumor
224. Reaction_224: IL10 => (nothing)
   rate = mw7d96deb1_98c7_486a_8b99_28007c7a10b8 * mw52e651ae_8652_4618_ad72_337afb85aa4a * mw95489b1c_3189_4a37_8fd8_00886719783b
   Degradation of IL-10 in tumor
225. Reaction_225: Mac_M1 => Mac_M2
   rate = mw6f3c1b8f_9431_4f52_ba38_defb75a04e4b * mwad71774f_ec45_4d29_8d2e_ea2a67e23090 * (mw192b3dcc_a275_42ef_a52d_17dcfeac2eb8 / (mw192b3dcc_a275_42ef_a52d_17dcfeac2eb8 + mweacc240b_d899_44e8_871f_0c2cc8a6e08c) + mw52e651ae_8652_4618_ad72_337afb85aa4a / (mw52e651ae_8652_4618_ad72_337afb85aa4a + mw6a685998_73f4_4391_ab6d_3d070ed92426) + mw5340f8bb_86ca_40eb_83b2_a7c76a4c3661) / 3
   M1 to M2 macrophage polarization (averaged Hill logic over TGFb, IL-10, IL-6 — max rate at k_M2_pol when all three are saturated).
226. Reaction_226: Mac_M2 => Mac_M1
   rate = mwf9629a63_5070_486a_a210_052457c75f72 * mwbc771c6a_481f_4951_a591_357028c215e1 * (1 - (1 - mw73ec1bb6_5146_4ca3_9a36_ba9fdb74d26d / (mw73ec1bb6_5146_4ca3_9a36_ba9fdb74d26d + mw0c67e1c7_a798_4279_a4ee_a23e0e2b3b9e)) * max(0, 1 - mw4e0d9d4b_d526_4118_b40c_44ddb86e6c59 * mw9e9e7196_55ee_4ced_8167_c8c816cb8a7d))
   M2 to M1 macrophage polarization in tumor (IL-12 Hill + IFNg linear sub-saturating - OR logic, max rate capped at k_M1_pol)
227. Reaction_227: (nothing) => PDL1 [syn_M_C]
   rate = mw98d86c8f_d4b7_475e_ba9e_6e6e7d3efa89 * mw9e9e7196_55ee_4ced_8167_c8c816cb8a7d / (mw9e9e7196_55ee_4ced_8167_c8c816cb8a7d + mw505b0f0f_465c_4792_94e6_e1731581866e) * (1 - mw8889d654_5926_4ec7_8de8_822b10423af3 / (mwef8f7664_fd65_43b1_b5f9_9b93fac49f9e * mw2511c220_5b44_4c85_8446_60363da667cd / mw5fd4b479_f11d_4625_b333_88c65590c37f))
   Translocation of PDL1 between cell surface and cytoplasm
228. Reaction_228: (nothing) => PDL2 [syn_M_C]
   rate = mw98d86c8f_d4b7_475e_ba9e_6e6e7d3efa89 * mw17dbe157_bbf1_450e_806d_2e85c93b17e8 * mw9e9e7196_55ee_4ced_8167_c8c816cb8a7d / (mw9e9e7196_55ee_4ced_8167_c8c816cb8a7d + mw505b0f0f_465c_4792_94e6_e1731581866e) * (1 - mwdeab27ec_d4c0_4596_b92f_d44ef37a5840 / (mwef8f7664_fd65_43b1_b5f9_9b93fac49f9e * mw2511c220_5b44_4c85_8446_60363da667cd / mw5fd4b479_f11d_4625_b333_88c65590c37f * mw17dbe157_bbf1_450e_806d_2e85c93b17e8))
   Translocation of PDL2 between cell surface and cytoplasm
229. Reaction_229: (nothing) => PDL1 [syn_M_C]
   rate = mw6998a124_a7f5_471b_9773_b7d2b567cfee * (mwef8f7664_fd65_43b1_b5f9_9b93fac49f9e / mw5fd4b479_f11d_4625_b333_88c65590c37f - mw8889d654_5926_4ec7_8de8_822b10423af3) * mwd9b765fc_1c23_4007_b42e_d3cd000d2d39
   Translocation of PDL1 between cell surface and cytoplasm
230. Reaction_230: (nothing) => PDL2 [syn_M_C]
   rate = mw6998a124_a7f5_471b_9773_b7d2b567cfee * (mwef8f7664_fd65_43b1_b5f9_9b93fac49f9e / mw5fd4b479_f11d_4625_b333_88c65590c37f * mw17dbe157_bbf1_450e_806d_2e85c93b17e8 - mwdeab27ec_d4c0_4596_b92f_d44ef37a5840) * mwd9b765fc_1c23_4007_b42e_d3cd000d2d39
   Translocation of PDL2 between cell surface and cytoplasm
231. Reaction_231: CD47 + SIRPa <=> CD47_SIRPa
   rate = (mw63e8888c_07b4_4b3b_a043_ce1a62f789ee * mw9df56b71_f00d_4eff_a76d_dacfa4e4af22 * mwa0d46900_c85d_46ff_9c50_5eeb4047e089 - mw4dca332b_4ca2_432e_8b90_d971a5222407 * mw06c1cea7_0a2b_4836_b320_e34a380f6482) * mwd9b765fc_1c23_4007_b42e_d3cd000d2d39
   binding and unbinding of CD47-SIRPa in synapse
232. Reaction_232: PD1 [syn_M_C] + PDL1 [syn_M_C] <=> PD1_PDL1 [syn_M_C]
   rate = (mw06fafc83_6a59_40b6_b7e1_7c504eb9b0fa * mwe66d80e4_1646_46ef_9aa5_c8d56fde6bf7 * mwfd81aad4_9a6b_4270_81f4_689058e4e988 - mwfd2df7c5_2933_436b_9d17_0ca798f9db3b * mw5f74b3e2_4986_461e_ba96_2f5a12cd335f) * mwd9b765fc_1c23_4007_b42e_d3cd000d2d39
   binding and unbinding of PD1 PDL1 in synapse
233. Reaction_233: PD1 [syn_M_C] + PDL2 [syn_M_C] <=> PD1_PDL2 [syn_M_C]
   rate = (mw5360fbcc_ff7f_40b9_96fc_570e1a3fc71b * mwe66d80e4_1646_46ef_9aa5_c8d56fde6bf7 * mwfe72d67d_78d3_4d19_808f_e472d50f9377 - mw1cc04b50_1ba0_424c_9f96_c495fe725f71 * mw7a945dd7_aa46_4538_b88a_8c3d88b53da4) * mwd9b765fc_1c23_4007_b42e_d3cd000d2d39
   binding and unbinding of PD1 PDL2 in synapse
234. Reaction_234: PD1 [syn_M_C] <=> PD1_aPD1 [syn_M_C]
   rate = (2 * mw2fd92011_08f9_4cc7_9753_78bcbd6bca4d * mwe66d80e4_1646_46ef_9aa5_c8d56fde6bf7 * mwab10759b_dc7c_4ebb_b839_e3140be2b16a / mwfb1b6988_aee2_4a7c_bd44_17af30b725f2 - mw0763e015_9c45_42a3_a061_050a3ea0c41b * mwe4e4f4b5_89e5_4211_bfb5_96f862aa3f6a) * mwd9b765fc_1c23_4007_b42e_d3cd000d2d39
   binding and unbinding of PD1 to aPD1 on macrophage surface in synapse
235. Reaction_235: PD1_aPD1 [syn_M_C] + PD1 [syn_M_C] <=> PD1_aPD1_PD1 [syn_M_C]
   rate = (mw958b1880_0e30_4270_a7bb_3e97a11b54ee * mw2fd92011_08f9_4cc7_9753_78bcbd6bca4d * mwe66d80e4_1646_46ef_9aa5_c8d56fde6bf7 * mwe4e4f4b5_89e5_4211_bfb5_96f862aa3f6a - 2 * mw0763e015_9c45_42a3_a061_050a3ea0c41b * mw01da161f_aa2a_4cac_ae7e_63b20b71a8ed) * mwd9b765fc_1c23_4007_b42e_d3cd000d2d39
   binding and unbinding of PD1 to PD1-aPD1 on macrophage surface in synapse
236. Reaction_236: PDL1 [syn_M_C] <=> PDL1_aPDL1 [syn_M_C]
   rate = (2 * mwd3b24591_fd3a_4127_8192_20f7f9f4eb8d * mwfd81aad4_9a6b_4270_81f4_689058e4e988 * mw25d5ea2f_5018_4db2_b23f_0fa14096423b / mw3e878c30_9ecd_444c_aad8_25ef6e02ff9c - mw6150b9d2_8a23_4504_ae4a_6ee39493a64c * mw4f4e15d6_95b9_479e_ba0c_fa02e4679fb2) * mwd9b765fc_1c23_4007_b42e_d3cd000d2d39
   binding and unbinding of PDL1 to aPDL1 on C1 surface in synapse
237. Reaction_237: PDL1_aPDL1 [syn_M_C] + PDL1 [syn_M_C] <=> PDL1_aPDL1_PDL1 [syn_M_C]
   rate = (mw07184e39_405f_4bf2_b781_daf15ba12dcc * mwd3b24591_fd3a_4127_8192_20f7f9f4eb8d * mwfd81aad4_9a6b_4270_81f4_689058e4e988 * mw4f4e15d6_95b9_479e_ba0c_fa02e4679fb2 - 2 * mw6150b9d2_8a23_4504_ae4a_6ee39493a64c * mw485af8aa_b47f_4f6e_a086_aae30a186151) * mwd9b765fc_1c23_4007_b42e_d3cd000d2d39
   binding and unbinding of PDL1 to PDL1-aPDL1 on cancer cell surface in synapse
238. Reaction_238: CD80m [syn_M_C] + CD80m [syn_M_C] <=> CD80 [syn_M_C]
   rate = (mwc9e9d436_e4af_4420_93b2_aaf43f7b68e3 * mw9e9573cc_aeb2_4459_893e_628c5d8cb1f5 * mw9e9573cc_aeb2_4459_893e_628c5d8cb1f5 - mw0225147c_f796_4701_97f3_bd4f4e8bdb4e * mwecd1bade_ce29_46cf_92e3_3ae4f556dd6d) * mwd9b765fc_1c23_4007_b42e_d3cd000d2d39
   self-association and dissociation of CD80 monomers in synapse